pifithrin
Sus scrofa, Comparative Toxicogenomics Database, MeSH C121565

Interactions in context:
- pifithrin inhibits the reaction [deoxynivalenol results in decreased expression of CCNB1 protein] (PMID 38104654)
- pifithrin inhibits the reaction [deoxynivalenol results in decreased expression of CDK1 protein] (PMID 38104654)
